# Phosphatidylinositol-4,5-bisphosphate 3-kinase catalytic subunit alpha isoform (PIK3CA, UniProt P42336)

Organism: Homo sapiens
EC: 2.7.1.153; 2.7.11.1

## Function
Phosphorylates PtdIns, PtdIns4P and PtdIns(4,5)P2 with a preference for PtdIns(4,5)P2

## Reactions catalysed
GTPase HRas with GTP + Phosphatidylinositol-4,5-bisphosphate 3-kinase catalytic subunit alpha isoform => GTPase HRas with GTP + Phosphatidylinositol-4,5-bisphosphate 3-kinase catalytic subunit alpha isoform
PIP2(16:0/16:0) => PIP3(16:0/16:0)
1-phosphatidyl-1D-myo-inositol 4,5-biphosphate + Adenosine triphosphate => Phosphatidylinositol-3,4,5-trisphosphate + Adenosine diphosphate
Phosphatidylinositol-3,4,5-trisphosphate + Adenosine diphosphate => 1-phosphatidyl-1D-myo-inositol 4,5-biphosphate + Adenosine triphosphate
phosphatidylinositol 4,5-bisphosphate => PIP3
PIP2 => PIP3